Organism: Chlamydia trachomatis serovar D (strain ATCC VR-885 / DSM 19411 / UW-3/Cx)

Member: Ribulose-phosphate 3-epimerase, gene rpe (CT_121), UniProt O84123, EC 5.1.3.1
  D-ribulose 5-phosphate = D-xylulose 5-phosphate [RHEA:13677]
  Cofactors: a divalent metal cation
  Function: Catalyzes the reversible epimerization of D-ribulose 5-phosphate to D-xylulose 5-phosphate.
  Evidence for the pathway: by sequence model

Pathway: Carbohydrate degradation in Chlamydia trachomatis serovar D (strain ATCC VR-885 / DSM 19411 / UW-3/Cx).
